Causal activity model. Organism: Mus musculus.

1. activity of Filip1l [mutant phenotype: PMID 26655467]
   occurs in: epithelial cell [PMID 26655467]
   is causally upstream of or within cytokinesis [mutant phenotype: PMID 26655467]

2. activity of Filip1l [mutant phenotype: PMID 26655467]
   occurs in: colon [PMID 26655467]
   is causally upstream of or within protein secretion [mutant phenotype: PMID 26655467]

3. activity of Filip1l [mutant phenotype: PMID 26655467]
   occurs in: colon [PMID 26655467]
   is causally upstream of or within cell growth [mutant phenotype: PMID 26655467]

4. protein binding, enabled by Filip1l [physical interaction: PMID 26655467]
   occurs in: centrosome [PMID 26655467]

5. protein binding, enabled by Pfdn1 [physical interaction: PMID 26655467]
   occurs in: centrosome [PMID 26655467]

6. activity of Pfdn1 [direct assay: PMID 26655467]
   occurs in: centrosome [PMID 26655467]

7. activity of Filip1l [mutant phenotype: PMID 26655467]
   is causally upstream of or within gene expression [mutant phenotype: PMID 26655467]

8. activity of Filip1l [mutant phenotype: PMID 26655467]
   is causally upstream of or within proteasomal protein catabolic process [mutant phenotype: PMID 26655467]

9. activity of Filip1l [mutant phenotype: PMID 26655467]
   is causally upstream of or within intracellular protein localization [mutant phenotype: PMID 26655467]

10. activity of Filip1l [mutant phenotype: PMID 26655467]
   is causally upstream of or within hindgut development [mutant phenotype: PMID 26655467]

Gene products: Filip1l, Pfdn1

Model: Filip1l, Pfdn1 mouse PMID:26655467